starvation-inducible DNA-binding protein
KEGG ortholog K04047
Symbol: dps

## Functional classification
- KEGG Orthology (KO) > Brite Hierarchies > Protein families: genetic information processing > Chromosome and associated proteins
- Chromosome and associated proteins > Prokaryotic type > Nucleoid associated proteins > Other nucleoid associated proteins

## Genes in model organisms
- Escherichia coli K-12 MG1655: dps
- Bacillus subtilis subsp. subtilis 168: dps, mrgA
- Pseudomonas aeruginosa PAO1: PA0962
- Synechocystis sp. PCC 6803: slr1894

## Cross-references
- COG: COG0783

## References
- Almiron M et al. A novel DNA-binding protein with regulatory and protective roles in starved Escherichia coli. Genes Dev 6:2646-54 (1992) PMID:1340475
